abcc6a (ZFIN:ZDB-GENE-050517-18)
Organism: Danio rerio
Type: Gene Ontology causal activity model

Annotated activities:
- abcc6a acts causally upstream of or within chordate embryonic development [PMID 24352041]
- abcc6a acts causally upstream of or within regulation of bone mineralization [PMID 25758222]